TCEA1: innate immunity interactions
Curated in InnateDB. Organism: Homo sapiens.

APP physically associates with TCEA1 (physical association). protein array, PMID 21832049